Protein: Mcm4 (minichromosome maintenance complex component 4)
Organism: Mus musculus
Source: PhosphoSitePlus regulatory sites
Protein type: DNA replication; EC 3.6.4.12
UniProt: P49717

Modified sites with a known effect (1):
- T19 phosphorylation: SSRRGRVtPTQSLRS | function: activity, inhibited | note: Phosphorylation of T19 correlates with lowered level of DNA helicase activity of the purified Mcm4,6,7 complex. | PMID 11454864
